7alpha-Hydroxycholest-4-en-3-one (cpd03238) in ModelSEED biochemistry

formula C27H44O2, charge 0, mass 400.0; SMILES CC(C)CCC[C@@H](C)[C@H]1CC[C@H]2[C@@H]3[C@H](O)C=C4CC(=O)CC[C@]4(C)[C@H]3CC[C@]12C; InChIKey RHAPOGOMBGUDQA-RQDYSCIWSA-N

Synonyms: 4-cholesten-7alpha-ol-3-one; 7alpha-Hydroxy-4-cholesten-3-one; 7alpha-hydroxy-4-cholesten-3-one; Cholest-4-en-7alpha-ol-3-one

KEGG C05455; MetaCyc CPD-1087; ChEBI 17899; BiGG xol7aone

Formed in:
- NAD + 7alpha-Hydroxycholesterol <=> NADH + H+ + 7alpha-Hydroxycholest-4-en-3-one (rxn02972, EC 1.1.1.181)
- NADP + 7alpha-Hydroxycholesterol <=> NADPH + H+ + 7alpha-Hydroxycholest-4-en-3-one (rxn02973, EC 1.1.1.181)
- NADP + 7alpha-Hydroxy-5beta-cholestan-3-one <=> NADPH + H+ + 7alpha-Hydroxycholest-4-en-3-one (rxn03291, EC 1.3.1.3)
Consumed in:
- NADPH + O2 + H+ + 7alpha-Hydroxycholest-4-en-3-one => H2O + NADP + 7alpha,12alpha-Dihydroxycholest-4-en-3-one (rxn03297, EC 1.14.13.-, 1.14.13.95)
- NADPH + O2 + H+ + 7alpha-Hydroxycholest-4-en-3-one <=> H2O + NADP + 4-Cholesten-7alpha,12alpha-diol-3-one (rxn14052)
- O2 + 2 H+ + 7alpha-Hydroxycholest-4-en-3-one + 2 FERROCYTOCHROME-B5 <=> H2O + 7alpha,12alpha-Dihydroxycholest-4-en-3-one + 2 FERRICYTOCHROME-B5 (rxn42887, EC 1.14.18.8)
- O2 + 7alpha-Hydroxycholest-4-en-3-one + reduced [NADPH--hemoprotein reductase] <=> H2O + H+ + 7alpha,12alpha-Dihydroxycholest-4-en-3-one + oxidized [NADPH--hemoprotein reductase] (rxn52340)
- O2 + 7alpha-Hydroxycholest-4-en-3-one + Reduced flavin <=> H2O + H+ + 7alpha,12alpha-Dihydroxycholest-4-en-3-one + Flavin (rxn58705)